2,3-Dioxo-L-gulonate (cpd02784) in ModelSEED biochemistry

formula C6H7O7, charge -1, mass 191.0; SMILES O=C([O-])C(=O)C(=O)[C@H](O)[C@@H](O)CO; InChIKey GJQWCDSAOUMKSE-STHAYSLISA-M

Synonyms: (4R,5S)-4,5,6-Trihydroxy-2,3-dioxohexanoate; (4R,5S)-4,5,6-trihydroxy-2,3-dioxohexanoate; 2,3-Diketo-L-gulonate; 2,3-didehydro-L-gulonate; 2,3-diketo-L-gulonate; 2,3-diketogulonate; 2,3-diketogulonic acid; 2,3-dioxo-L-gulonate(1-)

KEGG C04575; MetaCyc CPD-19692, CPD-334; ChEBI 57441; BiGG 23doguln

Formed in:
- NAD + 3-Dehydro-L-gulonate <=> NADH + H+ + 2,3-Dioxo-L-gulonate (rxn01911, EC 1.1.1.130)
- NADP + 3-Dehydro-L-gulonate <=> NADPH + H+ + 2,3-Dioxo-L-gulonate (rxn01912, EC 1.1.1.130)
- H2O + Dehydroascorbate <=> H+ + 2,3-Dioxo-L-gulonate (rxn03275, EC 3.1.1.17)
- 3-Dehydro-L-gulonate + NAD-P-OR-NOP <=> H+ + 2,3-Dioxo-L-gulonate + NADH-P-OR-NOP (rxn17750, EC 1.1.1.130)
- dehydroascorbate (bicyclic form) => H+ + 2,3-Dioxo-L-gulonate (rxn23210)
- Na+ [outside] + 2,3-Dioxo-L-gulonate [outside] <=> Na+ [inside] + 2,3-Dioxo-L-gulonate [inside] (rxn27377)
- H2O + L-dehydroascorbate <=> H+ + 2,3-Dioxo-L-gulonate (rxn56892)
Consumed in:
- H2O + 2,3-Dioxo-L-gulonate => CO2 + L-Xylonate (rxn03111, EC 4.1.1.-)
- H2O + 2,3-Dioxo-L-gulonate => CO2 + L-Lyxonate (rxn03274, EC 4.1.1.-)
- 2,3-Dioxo-L-gulonate => 2-carboxy-L-xylonolactone (rxn23218)